# C1x-C1y:*-C8y:C1x+C1x-C1x+C1x
KEGG reaction class RC01628 (atom-type changes at the reaction centre, the different atoms and the matched atoms)

[Substrate-product pairs]
Anabasine / Anatalline

[Reactions]
Anabasine <=> Anatalline (R06743)

[Pathways]
Tropane, piperidine and pyridine alkaloid biosynthesis (rn00960)
